ferumoxtran-10
Rattus norvegicus, Comparative Toxicogenomics Database, MeSH C097921

Ferumoxtran-10 results in decreased secretion of protein:
- Tnf (PMID 16380168)
